Possible Homo sapiens genes, matched automatically to the figure's text: AKT2, NOS3, AKT3, SLC2A4, IRS1, AKT1, TNF, NFKB1

Caption: Mechanistic pathways for increased vascular inflammation in diabetes. Insulin resistance inhibits nitric oxide (NO) synthesis by reducing vasodilation via decreased activity of endothelial NO synthase (eNOS) together with increased production of vasoconstrictors such as endothelin-1. Hyperglycemia and increased levels of free fatty acids enhance the production of reactive oxygen species (ROS) and reduce NO synthesis via several cellular mechanisms. Free fatty acids bind to toll-like receptor which activates the NF-κB pathway and stimulates inflammation by increasing interleukin (IL)-6 and tumor necrosis factor (TNF)-α. Additionally, toll-like receptor stimulates the phosphorylation of insulin receptor substrate-1 (IRS-1) followed by downregulation of the PI3-kinase/Akt pathway and the glucose transporter GLUT-4, consequently resulting in reduction of NO production.
Paper: Thrombosis and Vascular Inflammation in Diabetes: Mechanisms and Potential Therapeutic Targets. Nikoletta Pechlivani, et al. Front Cardiovasc Med. 2018;5:1. PMC5780411, F2
Pathway figure: Mechanistic pathways for increased vascular inflammation in diabetes
